MNXR171775: reaction in the MetaNetX namespace

Reaction: 2 Fe(II)-[cytochrome c] (MNXM1090057) + acetone (MNXM398) = 2 Fe(III)-[cytochrome c] (MNXM1090881) + propan-2-ol (MNXM3085)
Not balanced or not checked.
Compounds:
- Fe(II)-[cytochrome c] (MNXM1090057; rheaG:10350)
- acetone (MNXM398; chebi:15347), C3H6O, charge 0, SMILES CC(C)=O
- Fe(III)-[cytochrome c] (MNXM1090881; rheaG:14399)
- propan-2-ol (MNXM3085; chebi:17824), C3H8O, charge 0, SMILES CC(C)O

The same reaction in each source database:
- Rhea 62196: propan-2-ol + 2 Fe(III)-[cytochrome c] = acetone + 2 Fe(II)-[cytochrome c] + 2 H(+)
